# L-serine dehydratase 1 (sdaA, PA2443); also called SDH 1, L-serine deaminase 1, L-SD1

Organism: Pseudomonas aeruginosa PAO1
General function: Involved in L-serine ammonia-lyase activity
Specific function: Deaminates also threonine, particularly when it is present in high concentration

## Pathways
Cysteine and methionine metabolism (pae00270); Glycine, serine and threonine metabolism (pae00260); Metabolic pathways (pae01100)

## Metabolites
2-Aminoacrylic acid; Ammonia; Ammonium; Hydrogen ion; L-Serine; Pyruvic acid; Water

## Gene Ontology
Function: 4 iron, 4 sulfur cluster binding; ammonia-lyase activity; binding; carbon-nitrogen lyase activity; catalytic activity; iron-sulfur cluster binding; L-serine ammonia-lyase activity; lyase activity; metal cluster binding
Process: alcohol metabolic process; gluconeogenesis; glucose metabolic process; hexose metabolic process; metabolic process; monosaccharide metabolic process; small molecule metabolic process